Organism: Mus musculus

Ligands in cell-cell communication lists:
- L-Arginine: listed by MEBOCOST; metabolite transporter
- L-Lysine: listed by MEBOCOST; metabolite transporter
- Ornithine: listed by MEBOCOST; metabolite transporter

Receptor: Slc7a3
Protein name: Cationic amino acid transporter 3